Reaction: UDP (MNXM1102128) + Keratan sulfate I biosynthesis, precursor 30 (MNXM11968) = UDP-alpha-D-galactose (MNXM1104754) + Keratan sulfate I biosynthesis, precursor 29 (MNXM11966)
Not balanced or not checked.

The same reaction in each source database:
- BiGG: H+ + Keratan sulfate I biosynthesis, precursor 30 + UDP C9H11N2O12P2 = UDPgalactose + Keratan sulfate I biosynthesis, precursor 29

Names: Beta-N-acetylglucosaminylglycopeptide beta-1,4-galactosyltransferase, Golgi

Source identifiers: BiGG G14T15g
MetaNetX MNXR99807
